Curated chemical-gene interactions, Comparative Toxicogenomics Database
Organism: Oncorhynchus mykiss

Interactions in context:
- [Rotenone co-treated with the compound] results in decreased phosphorylation of MAPK1 protein (PMID 16672322)
- [Rotenone co-treated with the compound] results in decreased phosphorylation of MAPK3 protein (PMID 16672322)

Compound: Thenoyltrifluoroacetone (MeSH D013804)
